A human gene variant entry

## Variations
* overexpression

## Networks
* ERK signaling (cancer) (nt06210)
* Glioma (nt06273)
* MAPK signaling (nt06526)

## Diseases
* Glioma (H00042)

This variant is PDGFB overexpression.
KEGG variant 5155v1, Homo sapiens
Type: Gain of function
Gene: PDGFB  platelet derived growth factor subunit B

## References
* Soni D et al. Genetics of glioblastoma multiforme: mitogenic signaling and cell cycle pathways converge. J Clin Neurosci 12:1-5 (2005) doi:10.1016/j.jocn.2004.04.001
* Holland EC. Gliomagenesis: genetic alterations and mouse models. Nat Rev Genet 2:120-9 (2001) doi:10.1038/35052535
* Zhu Y and Parada LF. The molecular and genetic basis of neurological tumours. Nat Rev Cancer 2:616-26 (2002) doi:10.1038/nrc866
* Hermanson M et al. Platelet-derived growth factor and its receptors in human glioma tissue: expression of messenger RNA and protein suggests the presence of autocrine and paracrine loops. Cancer Res 52:3213-9 (1992) PMID:1317261
